DCUN1D2
Organism: Homo sapiens
Identifier: Q6PH85
Protein name: DCN1-like protein 2

Regulation collected from pathway and interaction resources:
1. AR (Androgen receptor) regulates transcription of DCUN1D2 [HTRIdb; PMID 20610535]
2. ESR1 (Estrogen receptor) regulates transcription of DCUN1D2 [HTRIdb; PMID 18414489]
3. HIF1A (Hypoxia-inducible factor 1-alpha) regulates transcription of DCUN1D2 [HTRIdb; PMID 19828020]
4. MYC (Myc proto-oncogene protein) regulates transcription of DCUN1D2 [HTRIdb; PMID 18414489]
5. Binding partners, no direction known: UBE2M [ELM, HINT, Lit-BM-17; PMID 21940857, 23201271, 19617556, 26906416, 28581483]

Intercellular roles and location: intracellular